MNXR184975: reaction in the MetaNetX namespace

Reaction: ethanol (MNXM1108092) + Reduced flavin (MNXM728242) + O2 (MNXM735438) = Flavin (MNXM729101) + acetaldehyde (MNXM75) + 2 H2O (WATER)
Not balanced or not checked.
Compounds:
- ethanol (MNXM1108092; chebi:16236), C2H6O, charge 0, SMILES CCO
- Reduced flavin (MNXM728242; seedM:cpd21035), C12H11N4O2*, charge 0, SMILES [*]N1C2=CC(C)=C(C)C=C2NC2C(=O)NC(=O)N=C21
- O2 (MNXM735438; chebi:15379), O2, charge 0, SMILES O=O
- Flavin (MNXM729101; seedM:cpd11630), C12H9N4O2*, charge 0, SMILES [*]N1C2=CC(C)=C(C)C=C2N=C2C(=O)NC(=O)N=C21
- acetaldehyde (MNXM75; chebi:15343), C2H4O, charge 0, SMILES CC=O
- H2O (WATER; mnx:WATER), H2O, charge 0, SMILES [H]O[H]

The same reaction in each source database:
- ModelSEED rxn43114: O2 + Ethanol + Reduced flavin = 2 H2O + H+ + Acetaldehyde + Flavin
